EC 1.3.1.49: cis-3,4-dihydrophenanthrene-3,4-diol dehydrogenase (BRENDA)
Reaction: (+)-cis-3,4-dihydrophenanthrene-3,4-diol + NAD+ = Phenanthrene-3,4-diol + NADH + H+
Class: Oxidoreductases > Acting on the CH-CH group of donors > With NAD+ or NADP+ as acceptor
Synonyms: Dehydrogenase, cis-3,4-dihydro-3,4-dihydroxyphenanthrene, cis-Phenanthrene 3,4-dihydrodiol dehydrogenase, cis-3,4-Dihydro-3,4-dihydroxyphenanthrene dehydrogenase, PDD DHase
KEGG pathways: Microbial metabolism in diverse environments; Polycyclic aromatic hydrocarbon degradation

Nagao, K.; Takizawa, N.; Kiyohara, H. Purification and properties of cis-phenanthrene dihydrodiol dehydrogenase in Alcaligenes faecalis AFK2 (1988), Agric. Biol. Chem., 52, 2621-2623.
Organisms: Alcaligenes faecalis, Alcaligenes faecalis AFK2
Natural substrates and products: (+)-cis-3,4-dihydrophenanthrene-3,4-diol + NAD+ -> phenanthrene-3,4-diol + NADH (enzyme catalyzes an early step in the degradation of phenanthrene) [Alcaligenes faecalis, Alcaligenes faecalis AFK2]
Substrates and products: (+)-cis-3,4-dihydrophenanthrene-3,4-diol + NAD+ -> phenanthrene-3,4-diol + NADH [Alcaligenes faecalis, Alcaligenes faecalis AFK2]; (+)-cis-3,4-dihydrophenanthrene-3,4-diol + NADP+ <=> phenanthrene-3,4-diol + NADPH + H+ [Alcaligenes faecalis, Alcaligenes faecalis AFK2]
Cofactors: NAD+ (electron acceptor) [Alcaligenes faecalis]; NADP+ (electron acceptor) [Alcaligenes faecalis]
Inhibitors (-): Hg2+ [Alcaligenes faecalis]; PCMB [Alcaligenes faecalis]
KM: 0.021 mM for (+)-cis-3,4-dihydrophenanthrene-3,4-diol [Alcaligenes faecalis]; 0.058 mM for NAD+ [Alcaligenes faecalis]; 0.63 mM for NADP+ [Alcaligenes faecalis]
Specific activity: 70.7 µmol/min/mg [Alcaligenes faecalis]
Subunits: tetramer (4 * 27500, SDS-PAGE) [Alcaligenes faecalis]
Molecular weight: 27500 Da (4 * 27500, SDS-PAGE) [Alcaligenes faecalis]; 100000 Da (gel filtration) [Alcaligenes faecalis]
pH optimum: 9 [Alcaligenes faecalis]
Temperature optimum: 40 °C [Alcaligenes faecalis]

Goyal, A.K.; Zylstra, G.J. Molecular cloning of novel genes for polycyclic aromatic hydrocarbon degradation from Comamonas testosteroni GZ39 (1996), Appl. Environ. Microbiol., 62, 230-236.
Organisms: Comamonas testosteroni, Comamonas testosteroni GZ39
Natural substrates and products: (+)-cis-3,4-dihydrophenanthrene-3,4-diol + NAD+ -> phenanthrene-3,4-diol + NADH (enzyme for poylcyclic aromatic hydrocarbon degradation) [Comamonas testosteroni, Comamonas testosteroni GZ39]
Substrates and products: (+)-cis-3,4-dihydrophenanthrene-3,4-diol + NAD+ -> phenanthrene-3,4-diol + NADH [Comamonas testosteroni, Comamonas testosteroni GZ39]
Cloning: expression in Escherichia coli [Comamonas testosteroni]